methymycin, neomethymycin and novamethymycin biosynthesis

7 reactions in ModelSEED biochemistry, ordered through shared intermediates.

1. unnamed reaction (rxn45845): 5 NADPH + 11 H+ + Malonyl-CoA => 2 H2O + 5 NADP + 6 CoA + 6 CO2 + 10-Deoxymethynolide. EC 2.3.1.239
2. dTDP-3-dimethylamino-3,4,6-trideoxy-alpha-D-glucopyranose:10-deoxymethynolide 3-dimethylamino-4,6-dideoxy-alpha-D-glucosyltransferase (rxn04321): dTDP-D-desosamine + 10-Deoxymethynolide <=> H+ + dTDP + YC-17. EC 2.4.1.277
3. unnamed reaction (rxn43547): O2 + 2 H+ + YC-17 + 2 Reduced-ferredoxins <=> H2O + Neomethymycin + 2 Oxidized-ferredoxins
4. unnamed reaction (rxn44675): O2 + 2 H+ + Neomethymycin + 2 Reduced-ferredoxins <=> H2O + 2 Oxidized-ferredoxins + Novamethymycin
5. dTDP-3-dimethylamino-3,4,6-trideoxy-alpha-D-glucopyranose:10-deoxymethynolide 3-dimethylamino-4,6-dideoxy-alpha-D-glucosyltransferase (rxn39726): dTDP-alpha-D-desosamine + 10-Deoxymethynolide <=> H+ + dTDP + YC-17. EC 2.4.1.277; dG'0 -4.8 +/- 0.7 kcal/mol (eQuilibrator)
6. unnamed reaction (rxn44765): O2 + 2 H+ + YC-17 + 2 Reduced-ferredoxins <=> H2O + Methymycin + 2 Oxidized-ferredoxins
7. unnamed reaction (rxn47945): O2 + 2 H+ + Methymycin + 2 Reduced-ferredoxins <=> H2O + 2 Oxidized-ferredoxins + Novamethymycin

Classes: Macrolide Antibiotic Biosynthesis; Antibiotic Biosynthesis; Secondary Metabolite Biosynthesis